(2E)-hexadecenoylcarnitine (Homo sapiens): relations recorded in Recon X
These relations were computed from reaction records, so a cited paper may support only one of the underlying steps.

(2E)-hexadecenoylcarnitine is produced from (E)-hexadec-2-enoyl-CoA(4-); (R)-carnitine.
(2E)-hexadecenoylcarnitine is used to produce (E)-hexadec-2-enoyl-CoA(4-); (R)-carnitine.
(2E)-hexadecenoylcarnitine reacts with coenzyme A(4-).